alpha/delta-guaiene synthase
KEGG ortholog K22036
Symbol: C2_3_4
EC: 4.2.3.87, 4.2.3.93

[Functional classification]
* KEGG Orthology (KO) > Not Included in Pathway or Brite > Unclassified: metabolism > Enzymes with EC numbers
* Enzymes > 4. Lyases > 4.2  Carbon-oxygen lyases > 4.2.3  Acting on phosphates > 4.2.3.87  alpha-guaiene synthase
* Enzymes > 4. Lyases > 4.2  Carbon-oxygen lyases > 4.2.3  Acting on phosphates > 4.2.3.93  delta-guaiene synthase

[References]
* Kumeta Y and Ito M. Characterization of delta-guaiene synthases from cultured cells of Aquilaria, responsible for the formation of the sesquiterpenes in agarwood. Plant Physiol 154:1998-2007 (2010) doi:10.1104/pp.110.161828
